Caption: Schematic representation of the Calvin–Benson cycle. This display highlights the location of CBC metabolites and reactions that catalyse irreversible reactions in vivo (thick black arrows; name of enzyme in black box). Reactions that catalyse reversible reactions are shown with thin lines, with the arrow indicating the direction of net flux during operation of the CBC. The enzymes involved in 3PGA reduction are named; the reactions catalysed by transketolase and aldolase are identified by a circle and a triangle, respectively. Triose-P isomerase is indicated with an arrow, and the isomerases that interconvert Xu5P, R5P, and Ru5P are omitted for simplicity, as is the stoichiometry of the reactions. In the absence of photorespiration, the CBC catalyses a net reaction of 6NADPH+9ATP+3CO2→6NADP++9ADP+8Pi+1triose-P. The remaining Pi is recycled during end-product synthesis, which is indicated here schematically for conversion of triose-P (GAP and DHAP) to sucrose. Some end-product synthesis starts from F6P for starch, 3PGA for organic acids, amino-derived amino acids (E4P) for aromatic acids and phenylpropanoids, and pentose-P for nucleotides. Rubisco also catalyses a reaction with oxygen leading to formation of 2PG+3PGA. The 2PG is scavenged by the photorespiration pathway, in which two 2PG are converted to 3PGA with loss of CO2 and NH3. When this happens, the flux in the CBC must be increased relative to end-product synthesis to regenerate the RuBP that is consumed in the oxygenase reaction. Abbreviations: 1,3-bisphosphoglyceric acid (1,3BPGA); 3-phosphoglycerate (3PGA); dihydroxyacetone phosphate (DHAP); erythrose 4-phosphate (E4P); fructose 6-phosphate (F6P); fructose-1,6-bisphosphatase (FBPase); fructose 1,6-bisphosphate (FBP); glyceraldehyde 3-phosphate (GAP); glucose 1-phosphate (G1P); inorganic phosphate (Pi); NADP-glyceraldehyde-3-phosphate dehydrogenase (NADP-GAPDH); phosphoglycerate kinase (PGK); phosphoribulokinase (PRK); ribose 5-phosphate (R5P); ribulose 5-phosphate (Ru5P); ribulose 1,5-bisphosphate (RuBP); sedoheptulose 7-phosphate (S7P); sedoheptulose-1,7-bisphosphatase (SBPase); sedoheptulose 1,7-bisphosphate (SBP); xylulose 5-phosphate (Xu5P).
Paper: Targeted metabolite profiling as a top-down approach to uncover interspecies diversity and identify key conserved operational features in the Calvin–Benson cycle. Mark Stitt, et al. J Exp Bot. 2021 Sep 2;72(17):5961-5986. PMC8411860, F1
Pathway figure: Targeted metabolite profiling as a top-down approach to uncover interspecies diversity and identify key conserved operational features in the Calvin–Benson cycle
